Pathway figure: Keap1/Nrf2 signaling pathway plays a crucial role in the cellular response to P
Paper: Mechanisms of Keap1/Nrf2 modulation in bacterial infections: implications in persistence and clearance. Marco Antonio Romero-Durán, et al. Front Immunol. 2024;15(NA). PMC11700987, F6
Automatic matches of the figure's words to Homo sapiens gene names (unchecked): TGFA, HBEGF, EGFR, KEAP1, HMGN2, CAT

Caption: The Keap1/Nrf2 signaling pathway plays a crucial role in the cellular response to P. aeruginosa infection. (1) Pyocyanin (PCN) induces an increment in ROS, leading to the expression of TNF-α, IL-6, IL-1β;, TGF-α and HB-EGF that modulate the activity of EGFR. (2) EGFR triggers a downstream signaling cascade that activates PI3K, Akt, the MAPKKK MEK1/2, ERK1/2, and JNK. (3) These protein kinases phosphorylate Nrf2 at Ser215, Ser408, Ser558, Ser577 and Thr559, promoting its nuclear translocation. (4) PCN also activates Nrf2 via HMGN2 that assists ROS scavenging through antioxidant Nrf2-dependent gene expression, actin rearrangement, and activation of ERK1/2 and JNK. ARE, antioxidant response element; Akt, protein kinase B; CAT, catalase; EGFR, epidermal growth factor receptor; HB-EGF, heparin-bound epidermal growth factor; HMGN2, high-mobility group nucleosome-binding protein 2; IL-6 and IL-β, interleukin-6 and interleukin-1beta; JNK, c-Jun N-terminal kinase; Keap1, Kelch-like ECH-associated protein 1; MAPK, mitogen-activated protein kinase; Nrf2, nuclear transcription factor erythroid 2-related factor 2; PCN, pyocyanin; PI3K, phosphatidylinositol-3-kinase; ROS, reactive oxygen species; SOD, superoxide dismutase; TGF-α, tissue growth factor alpha; TNF-α, tumor necrosis factor-α
